Tmem237 (MGI:MGI:2138365)
GO-CAM causal activity model. Organism: Mus musculus.

Annotated activities:
- Tmem237 has protein binding; input Arr3 [physical interaction: PMID 20375344]
- Tmem237 has protein binding; input Myo5a [physical interaction: PMID 20375344]
- Tmem237 has protein binding; input Myo6 [physical interaction: PMID 20375344]
Other statements:
- Tmem237 (located in cone photoreceptor outer segment (part of retina)) [direct assay: PMID 20375344]
- Tmem237 (located in photoreceptor connecting cilium (part of retina)) [direct assay: PMID 20375344]
- Tmem237 (located in rod photoreceptor outer segment (part of retina)) [direct assay: PMID 20375344]